MNXR203406: reaction in the MetaNetX namespace

Reaction: AH2 (MNXM1105763) + 2-methoxy-6-(all-trans-octaprenyl)benzene-1,4-diol (MNXM1372539) + CO2 (MNXM13) + 3-phenylpyruvate (MNXM730221) = 2-methoxy-6-(all-trans-octaprenyl)phenol (MNXM1368664) + A (MNXM35) + prephenate (MNXM737312)
Not balanced or not checked.

The same reaction in each source database:
- Rhea 81683: 2-methoxy-6-(all-trans-octaprenyl)phenol + prephenate + A + H(+) = 2-methoxy-6-(all-trans-octaprenyl)benzene-1,4-diol + 3-phenylpyruvate + AH2 + CO2
